Organism: Homo sapiens
Source: UniProt keyword, keyword

Members (926):
- 2, ACOD1, ADAR, ADARB1, ADGRB1, ADGRE1, AIM2, AKAP8, AKIRIN2, ALCAM, ALPK1, ANKRD17, ANXA1, APOBEC3A, APOBEC3B, APOBEC3C, APOBEC3D, APOBEC3F, APOBEC3G, APOBEC3H, ARG1, ARG2, ARHGEF2, ARID5A, ATG5, ATP1B1, AXL, B2M, BAG6, BCL10, BCL6, BPI, BPIFA1, BPIFB1, BPIFC, BST2, BTK, BTLA, BTN3A1, BTN3A2, BTN3A3, BTNL8, C17orf99, C1QA, C1QB, C1QBP, C1QC, C1R, C1RL, C1S
- C2, C3, C4A, C4B, C4BPA, C4BPB, C5, C6, C7, C8A, C8B, C8G, C9, CACTIN, CADM1, CAMK4, CAMP, CARD11, CARD8, CARD9, CASP4, CCDC92, CD14, CD160, CD177, CD180, CD19, CD1A, CD1B, CD1C, CD1D, CD1E, CD209, CD244, CD247, CD274, CD300A, CD300C, CD300E, CD300LB, CD300LD, CD300LF, CD300LG, CD3D, CD3E, CD3G, CD4, CD40, CD46, CD55
- CD5L, CD6, CD7, CD74, CD79A, CD79B, CD81, CD84, CD86, CD8A, CD8B, CD8B2, CEACAM20, CFB, CFD, CFH, CFI, CFP, CGAS, CHIA, CHID1, CLEC10A, CLEC4A, CLEC4C, CLEC4D, CLEC4E, CLEC4M, CLEC5A, CLEC6A, CLEC7A, CLU, CNPY3, COLEC11, CR1, CR2, CRACR2A, CRCP, CRTAM, CSF1, CSF1R, CSK, CTLA4, CTNNBL1, CTPS1, CX3CR1, CYBC1, CYLD, DAB2IP, DBNL, DCAF15
- DCLRE1C, DCST1, DCSTAMP, DDX1, DDX17, DDX21, DDX3X, DDX60, DEFA5, DEFA6, DHX15, DHX16, DHX36, DHX58, DHX9, DTX3L, DUSP22, ECSIT, EIF2AK2, EIF2AK4, ENDOD1, EOMES, ERAP1, ERAP2, ETS1, EXO1, F2RL1, FADD, FBXO38, FCAMR, FCER1G, FCGR1A, FCGR1BP, FCGR2A, FCGR3A, FCMR, FCN1, FCN2, FCN3, FCRL4, FFAR2, FFAR3, FGA, FGB, FGL1, FGR, FYN, G3BP1, G3BP2, GAPDH
- GATA3, GBP1, GBP2, GBP3, GBP4, GBP5, GBP6, GBP7, GP2, GPER1, GPR183, GSDMD, GZMM, HAVCR2, HCK, HERC5, HEXIM1, HK1, HLA-A, HLA-B, HLA-C, HLA-DMA, HLA-DMB, HLA-DOA, HLA-DOB, HLA-DPA1, HLA-DPB1, HLA-DQA1, HLA-DQA2, HLA-DQB1, HLA-DQB2, HLA-DRA, HLA-DRB1, HLA-DRB3, HLA-DRB4, HLA-DRB5, HLA-E, HLA-F, HLA-G, HLA-H, HMGB1, HMGB2, HMGB3, HMHB1, HP, HTN3, HVCN1, ICOSLG, IDO1, IDO2
- IFI16, IFI27, IFI30, IFI35, IFI6, IFIH1, IFIT1, IFIT2, IFIT3, IFIT5, IFITM1, IFITM2, IFITM3, IGHA1, IGHA2, IGHD, IGHD1-1, IGHE, IGHG1, IGHG2, IGHG3, IGHG4, IGHJ1, IGHM, IGHV1-18, IGHV1-2, IGHV1-24, IGHV1-3, IGHV1-38-4, IGHV1-45, IGHV1-46, IGHV1-58, IGHV1-69, IGHV1-69-2, IGHV1-69D, IGHV1-8, IGHV2-26, IGHV2-5, IGHV2-70, IGHV2-70D, IGHV3-11, IGHV3-13, IGHV3-15, IGHV3-16, IGHV3-20, IGHV3-21, IGHV3-23, IGHV3-30, IGHV3-30-3, IGHV3-30-5
- IGHV3-33, IGHV3-35, IGHV3-38, IGHV3-38-3, IGHV3-43, IGHV3-43D, IGHV3-48, IGHV3-49, IGHV3-53, IGHV3-64, IGHV3-64D, IGHV3-66, IGHV3-7, IGHV3-72, IGHV3-73, IGHV3-74, IGHV3-9, IGHV4-28, IGHV4-30-2, IGHV4-30-4, IGHV4-31, IGHV4-34, IGHV4-38-2, IGHV4-39, IGHV4-4, IGHV4-59, IGHV4-61, IGHV5-10-1, IGHV5-51, IGHV6-1, IGHV7-4-1, IGHV7-81, IGHV8-51-1, IGKC, IGKJ1, IGKV1-12, IGKV1-13, IGKV1-16, IGKV1-17, IGKV1-27, IGKV1-33, IGKV1-37, IGKV1-39, IGKV1-5, IGKV1-6, IGKV1-8, IGKV1-9, IGKV1D-12, IGKV1D-13, IGKV1D-16
- IGKV1D-17, IGKV1D-33, IGKV1D-37, IGKV1D-39, IGKV1D-42, IGKV1D-43, IGKV1D-8, IGKV2-24, IGKV2-28, IGKV2-29, IGKV2-30, IGKV2-40, IGKV2D-24, IGKV2D-26, IGKV2D-28, IGKV2D-29, IGKV2D-30, IGKV2D-40, IGKV3-11, IGKV3-15, IGKV3-20, IGKV3-7, IGKV3D-11, IGKV3D-15, IGKV3D-20, IGKV3D-7, IGKV4-1, IGKV5-2, IGKV6-21, IGKV6D-21, IGKV6D-41, IGLC1, IGLC2, IGLC3, IGLC6, IGLC7, IGLJ1, IGLV1-36, IGLV1-40, IGLV1-44, IGLV1-47, IGLV1-50, IGLV1-51, IGLV10-54, IGLV11-55, IGLV2-11, IGLV2-14, IGLV2-18, IGLV2-23, IGLV2-33
- IGLV2-8, IGLV3-1, IGLV3-10, IGLV3-12, IGLV3-16, IGLV3-19, IGLV3-21, IGLV3-22, IGLV3-25, IGLV3-27, IGLV3-32, IGLV3-9, IGLV4-3, IGLV4-60, IGLV4-69, IGLV5-37, IGLV5-39, IGLV5-45, IGLV5-48, IGLV5-52, IGLV6-57, IGLV7-43, IGLV7-46, IGLV8-61, IGLV9-49, IL17A, IL17F, IL17RA, IL1RAP, IL1RL2, IL2, IL23A, IL23R, IL27, IL2RA, IL31, IL31RA, IL34, IL36A, IL36B, IL36G, IL36RN, IL4I1, IL4R, ILRUN, INAVA, INPP5D, INPPL1, IRAG2, IRAK1
- IRAK4, IRF1, IRF3, IRF5, IRF7, IRGM, ISG15, ISG20, ITCH, ITGAM, ITK, JAGN1, JAK2, JAK3, JAML, KAT5, KCNN4, KLRC1, KLRC2, KLRD1, KLRF1, KLRG1, KLRK1, LACC1, LAG3, LAIR1, LAMP3, LAT, LAT2, LAX1, LBP, LCN2, LGALS3, LGALS9, LGR4, LILRA1, LILRA2, LILRA3, LILRA4, LILRA5, LILRA6, LILRB1, LILRB2, LILRB3, LILRB4, LILRB5, LIME1, LST1, LTF, LY86
- LY9, LY96, LYAR, LYN, MALT1, MAP3K5, MAP3K8, MAP4K2, MARCHF1, MARCHF8, MARCO, MASP1, MASP2, MATR3, MAVS, MBL2, MCM3AP, MCOLN1, MCOLN2, MEFV, METTL3, MFHAS1, MICA, MICB, MIF, MIR155HG, MMP3, MORC3, MPEG1, MR1, MSRB1, MST1R, MX1, MX2, MYD88, MYO1G, MYSM1, N4BP1, N4BP3, NAGK, NAIP, NCR3, NEURL3, NLRC4, NLRC5, NLRP1, NLRP10, NLRP2, NLRP2B, NLRP3
- NLRP6, NLRP9, NLRX1, NMB, NMI, NOD1, NOD2, NONO, NR1H4, NUDCD1, OAS1, OAS2, OAS3, OASL, OLR1, OPTN, ORAI1, OTUB1, OTUD4, OTUD7B, OTULIN, OXGR1, P0DOX2, P0DOX3, P0DOX4, P0DOX5, P0DOX6, P0DOX7, P0DOX8, PADI4, PAG1, PARP1, PARP14, PARP9, PCBP2, PDCD1, PDCD1LG2, PDIA3, PELI3, PGLYRP1, PGLYRP2, PGLYRP3, PGLYRP4, PIBF1, PIK3CD, PIK3CG, PLA2G2F, PLD3, PLD4, PLPP6
- PML, POLR3A, POLR3B, POLR3C, POLR3D, POLR3E, POLR3F, POLR3G, POLR3H, POLR3K, PPP6C, PQBP1, PRDM1, PRG2, PRKCB, PRKCE, PRKCQ, PRKD1, PRKD2, PRKDC, PRR7, PSMA1, PSMB8, PSMB9, PSPC1, PSTPIP1, PTK2B, PTMS, PTPN22, PYCARD, PYDC2, RAET1E, RAET1G, RAET1L, RBM14, RDUR, RIGI, RIOK3, RIPK2, RNASET2, RNF125, RNF135, RNF166, RNF185, RNF19B, RNF213, RSAD2, RUBCN, S100A12, S100A8
- S100A9, SAMD9, SAMHD1, SARM1, SCART1, SEC14L1, SEMA4A, SENP7, SERINC3, SERINC5, SETD2, SFPQ, SFTPD, SH2D1A, SH2D1B, SIGLEC10, SIRT2, SIT1, SKAP1, SKP2, SLAMF1, SLAMF6, SLAMF7, SLC15A2, SLC15A3, SLC15A4, SLC46A2, SLFN11, SLPI, SMIM30, SMPDL3B, SPIRE1, SPON2, SQSTM1, SRC, SSC5D, STING1, STMP1, SUSD4, SYK, TAP1, TAP2, TAPBPL, TARM1, TASL, TAX1BP1, TBK1, TBKBP1, TEC, TFE3
- TFEB, THEMIS, THEMIS2, TICAM1, TICAM2, TIFA, TIRAP, TLR1, TLR10, TLR2, TLR3, TLR4, TLR5, TLR6, TLR7, TLR8, TLR9, TMED1, TMEM106A, TMEM120A, TMEM33, TMEM43, TMEM45B, TNFAIP8L2, TNFRSF13B, TNFRSF13C, TNFRSF14, TNFRSF17, TNFRSF21, TNFSF13, TNFSF13B, TNFSF18, TOLLIP, TRA, TRAC, TRAF3, TRAF4, TRAF6, TRAJ3, TRAJ31, TRAJ42, TRAT1, TRAV1-1, TRAV1-2, TRAV10, TRAV12-1, TRAV12-2, TRAV12-3, TRAV13-1, TRAV13-2
- TRAV14DV4, TRAV16, TRAV17, TRAV18, TRAV19, TRAV2, TRAV20, TRAV21, TRAV22, TRAV23DV6, TRAV24, TRAV25, TRAV26-1, TRAV26-2, TRAV27, TRAV29DV5, TRAV3, TRAV30, TRAV34, TRAV35, TRAV36DV7, TRAV38-1, TRAV38-2DV8, TRAV39, TRAV4, TRAV40, TRAV41, TRAV5, TRAV6, TRAV7, TRAV8-1, TRAV8-2, TRAV8-3, TRAV8-4, TRAV8-6, TRAV9-1, TRAV9-2, TRB, TRBC1, TRBC2, TRBD1, TRBJ1-1, TRBJ1-2, TRBJ1-3, TRBJ1-4, TRBJ1-5, TRBJ1-6, TRBJ2-1, TRBJ2-2, TRBJ2-3
- TRBJ2-4, TRBJ2-5, TRBJ2-6, TRBJ2-7, TRBV10-1, TRBV10-2, TRBV10-3, TRBV11-1, TRBV11-2, TRBV11-3, TRBV12-3, TRBV12-4, TRBV12-5, TRBV13, TRBV14, TRBV16, TRBV17, TRBV18, TRBV19, TRBV2, TRBV20-1, TRBV23-1, TRBV24-1, TRBV25-1, TRBV27, TRBV28, TRBV29-1, TRBV3-1, TRBV30, TRBV4-1, TRBV4-2, TRBV4-3, TRBV5-1, TRBV5-3, TRBV5-4, TRBV5-5, TRBV5-6, TRBV5-7, TRBV5-8, TRBV6-1, TRBV6-2, TRBV6-3, TRBV6-4, TRBV6-5, TRBV6-6, TRBV6-7, TRBV6-8, TRBV6-9, TRBV7-1, TRBV7-2
- TRBV7-3, TRBV7-4, TRBV7-6, TRBV7-7, TRBV7-8, TRBV7-9, TRBV9, TRDC, TRDD1, TRDJ1, TRDV1, TRDV2, TRDV3, TREM1, TREML4, TRGC1, TRGC2, TRGJ1, TRGV1, TRGV10, TRGV11, TRGV2, TRGV3, TRGV4, TRGV5, TRGV8, TRGV9, TRIL, TRIM13, TRIM14, TRIM23, TRIM25, TRIM26, TRIM29, TRIM31, TRIM38, TRIM4, TRIM5, TRIM56, TRIM62, TRIM65, TRIM8, TRPM4, TTC4, TTLL12, TXK, TYROBP, UAP1, UBL7, ULBP1
- ULBP2, ULBP3, UMOD, UNC93B1, USP14, USP27X, USP29, USP44, VSIG4, VSTM1, VTCN1, WRNIP1, XRCC5, XRCC6, YTHDF1, YTHDF2, ZAP70, ZBP1, ZBTB1, ZC3H12A, ZC3HAV1, ZCCHC3, ZDHHC18, ZDHHC5, ZNF683, ZNFX1

Category: Immunity